Degradation of beta-catenin by the destruction complex

Organism: Homo sapiens
Source: Reactome R-HSA-195253

The beta-catenin destruction complex plays a key role in the canonical Wnt signaling pathway. In the absence of Wnt signaling, this complex controls the levels of cytoplamic beta-catenin. Beta-catenin associates with and is phosphorylated by the destruction complex. Phosphorylated beta-catenin is recognized and ubiquitinated by the SCF-beta TrCP ubiquitin ligase complex and is subsequently degraded by the proteasome (reviewed in Kimelman and Xu, 2006).
PMID: 17143292

Parent pathway: Signaling by WNT
Child pathways:
- Beta-catenin phosphorylation cascade
- Repression of WNT target genes

Steps, following the curated links (steps without a link are placed after those that make their inputs):

Step 1: Phosphorylation of APC component of the destruction complex
Equation: p-S33,S37,T41,S45-beta-catenin:p-AXIN:GSK3:CK1alpha:ub-APC:PP2A:AMER1 complex + ATP -> ADP + p-S33,S37,T41,S45 CTNNB1:p-AXIN:CK1alpha:GSK3B:phospho-ub-APC (20 aa repeat region):PP2A:AMER1 complex
Location: cytosol
Catalysed by: p-S33,S37,T41,S45-beta-catenin:p-AXIN:GSK3:CK1alpha:ub-APC:PP2A:AMER1 complex, protein serine/threonine kinase activity (active unit: CK1alpha (GSK3)) (EC 2.7.11.-)
APC is phosphorylated on the 20 aa repeats by CK1 and potentially GSK-3. This significantly increases the binding affinity of the APC 20 aa repeats for beta-catenin, causing one of them to bind b-catenin in the same region as beta-catenin binds Axin, thus displacing beta-catenin from Axin ( Step 5 above) (Reviewed in Kimelman, 2006).
Where:
  p-S33,S37,T41,S45-beta-catenin:p-AXIN:GSK3:CK1alpha:ub-APC:PP2A:AMER1 complex = complex of p-S33,S37,T41,S45 CTNNB1, p-AXIN:GSK3:CK1alpha:ub-APC:PP2A:AMER1 complex
  p-S33,S37,T41,S45 CTNNB1: with O-phospho-L-serine at 45, O-phospho-L-threonine at 41, O-phospho-L-serine at 37, O-phospho-L-serine at 33
  p-AXIN:GSK3:CK1alpha:ub-APC:PP2A:AMER1 complex = complex of GSK3B, PP2A, K63polyUb-APC, AMER1, CSNK1A1, p-T481,S486,S493-AXIN1
  PP2A = complex of PP2A regulatory subunit B56, PP2A-catalytic subunit C, PP2A-subunit A
  PP2A regulatory subunit B56 = any of PPP2R5A, PPP2R5B, PPP2R5D, PPP2R5C, PPP2R5E
  PP2A-catalytic subunit C = any of PPP2CA, PPP2CB
  PP2A-subunit A = any of PPP2R1A, PPP2R1B
  K63polyUb-APC: with ubiquitinylated lysine
  p-T481,S486,S493-AXIN1: with O-phospho-L-threonine at 481, O-phospho-L-serine at 486, O-phospho-L-serine at 493
  p-S33,S37,T41,S45 CTNNB1:p-AXIN:CK1alpha:GSK3B:phospho-ub-APC (20 aa repeat region):PP2A:AMER1 complex = complex of GSK3B, p-S33,S37,T41,S45 CTNNB1, p-ub-APC, PP2A, AMER1, CSNK1A1, p-T481,S486,S493-AXIN1
  p-ub-APC: with phosphorylated residue, ubiquitinylated lysine
PMID: 15327769, 11707392, 12628243, 16753179, 17143292
Follows, from another pathway: Phosphorylation of phospho-(Ser45,Thr41,Ser37) at Ser33 by GSK-3 (in Beta-catenin phosphorylation cascade)
Next: step 2

Step 2: Dissociation of beta-catenin from Axin and association of beta catenin with phospho-(20 aa) APC in the detruction complex
Equation: p-S33,S37,T41,S45 CTNNB1:p-AXIN:CK1alpha:GSK3B:phospho-ub-APC (20 aa repeat region):PP2A:AMER1 complex -> p-S33,S37,T41,S45 CTNNB1:p-AXIN:CK1alpha:GSK3B:phospho-ub-APC (20 aa repeat region):PP2A:AMER1 complex
Location: cytosol
The phosphorylation of the 20 aa repeats in APC results in an increase in affinity for beta-catenin (Ha et al., 2004, Xing et al., 2004; Liu et al., 2006). The binding site of phospho -(20 aa) APC on beta-catenin overlaps the binding site of Axin on beta catenin. In addition, phosphorylated APC prevents the association of Axin with beta-catenin (Ha et al., 2004, Xing et al., 2004). In this model, phosphorylated APC may compete with Axin for beta-catenin binding, resulting in dissociation of the Axin:beta-catenin interaction in the destruction complex (see Kimelman and Xu 2006).
PMID: 15327769, 15327768, 16753179
Next: step 3

Step 3: Association of beta-catenin with the RBX1:SCF(beta-TrCP1) ubiquitin ligase complex
Equation: p-S33,S37,T41,S45 CTNNB1:p-AXIN:CK1alpha:GSK3B:phospho-ub-APC (20 aa repeat region):PP2A:AMER1 complex + BTRC:CUL1:RBX1:SKP1 -> RBX1:SKP1:CUL1:beta-TrCP1:phosphorylated beta-catenin complex
Location: cytosol
B-TrCP associates with phosphorylated beta-catenin through the B-TrCP WD40 repeat region. Currently, it is unclear whether the ubiquitin ligase binds beta-catenin after it leaves the complex. It is equally possible that it binds beta-catenin while beta-catenin is still bound to Axin.
Where:
  BTRC:CUL1:RBX1:SKP1 = complex of RBX1, BTRC, Skp1, Cul1
  RBX1:SKP1:CUL1:beta-TrCP1:phosphorylated beta-catenin complex = complex of BTRC:CUL1:RBX1:SKP1, p-S33,S37,T41,S45 CTNNB1:p-AXIN:CK1alpha:GSK3B:phospho-ub-APC (20 aa repeat region):PP2A:AMER1 complex
PMID: 10023660, 9990852
Next: step 4

Step 4: Multi-ubiquitination of phospho-beta-catenin by RBX1:SCF(beta-TrCP1)
Equation: RBX1:SKP1:CUL1:beta-TrCP1:phosphorylated beta-catenin complex + 4 ubiquitin -> ubiquitinated phospho-beta-catenin:RBX1:SCF(beta-TrCP1) complex
Location: cytosol
Beta-catenin is ubiquitinated by the SCF-B-TrCP1 complex.
Where:
  ubiquitin = any of RPS27A(1-76), UBA52(1-76), UBB(1-76), UBB(77-152), UBB(153-228), UBC(1-76), UBC(77-152), UBC(153-228), UBC(229-304), UBC(305-380), UBC(381-456), UBC(457-532), UBC(533-608), UBC(609-684)
  ubiquitinated phospho-beta-catenin:RBX1:SCF(beta-TrCP1) complex = complex of RBX1:SKP1:CUL1:beta-TrCP1:phosphorylated beta-catenin complex, 4 ubiquitin
PMID: 12820959
Next: step 5

Step 5: Degradation of ubiquitinated beta catenin by the proteasome
Equation: ubiquitinated phospho-beta-catenin:RBX1:SCF(beta-TrCP1) complex -> BTRC:CUL1:RBX1:SKP1 + 4 ubiquitin + p-AXIN:CK1alpha:GSK3B:phospho-APC (20 aa repeat region):PP2A:AMER1 complex
Location: cytosol
Catalysed by: 26S proteasome, endopeptidase activity
Ubiquitinated beta-catenin is degraded by the proteasome.
Where:
  p-AXIN:CK1alpha:GSK3B:phospho-APC (20 aa repeat region):PP2A:AMER1 complex = complex of GSK3B, p-ub-APC, PP2A, AMER1, CSNK1A1, p-T481,S486,S493-AXIN1
  26S proteasome = complex of 20S CP, 19S regulatory particle
  20S CP = complex of 2 20S CP inner ring, 2 20S CP outer ring
  20S CP inner ring = complex of PSMB3, PSMB7, PSMB5, PSMB6, PSMB4, PSMB2, PSMB1
  20S CP outer ring = complex of PSMA6, PSMA3, PSMA7, PSMA1, PSMA5, PSMA2, PSMA4
  19S regulatory particle = complex of 19S RP lid, 19S RP base
  19S RP lid = complex of PSMD8, LP2
  LP2 = complex of 19S RP Lid Module 1, 19S RP LP3
  19S RP Lid Module 1 = complex of PSMD11, RPN8:RPN5:RPN9:RPN11
  RPN8:RPN5:RPN9:RPN11 = complex of PSMD14, PSMD7, PSMD12, PSMD13
  19S RP LP3 = complex of PSMD6, PSMD3, SEM1
  19S RP base = complex of ADRM1, PSMD1, RPT5:RPT4, PSMC2:PSMC1:PSMD2, RPT3:RPT6
  RPT5:RPT4 = complex of PSMC6, PSMC3
  PSMC2:PSMC1:PSMD2 = complex of RPT1:RPT2, PSMD2
  RPT1:RPT2 = complex of PSMC1, PSMC2
  RPT3:RPT6 = complex of PSMC5, PSMC4
PMID: 17183061

Step 6: APC is K63-polyubiquitinated
Equation: K63polyUb + APC -> K63polyUb-APC
Location: cytosol
Catalysed by: unknown ubiquitin ligase, ubiquitin protein ligase activity (EC 2.3.2.-)
In unstimulated cells, APC is K63 polyubiquitinated in a manner that depends on its association with AXIN. Although the precise timing of APC polyubiquitination is unclear, it is disrupted by abrogation of GSK3 kinase activity and in the presence of phosphodegron mutants of beta-catenin, suggesting that the formation of a functional destruction complex is required. Destruction complex formation is also dependent upon AXIN levels, which may be regulated at least in part by the balance of its ubiquitination and sumoylation (Kim et al, 2008).
Upon WNT3A stimulation, APC K63 polyubiquitination is lost coincident with disruption of the APC-AXIN interaction (Tran and Polakis, 2012). Interestingly, another study has shown that DVL is K63 polyubiquitinated upon WNT signaling (Tauriello et al, 2010), suggesting a possible model in which WNT signaling promotes a change in AXIN-K63 polyubiquitin binding partner to destabilize the destruction complex and promote pathway activation. Alternately, APC K63 polyubiquitination may protect beta-catenin from PP2A-mediated dephosphorylation and thus favour its degradation (Su et al, 2008).
PMID: 20227366, 22761442, 18632848, 19061640
Next: step 10

Step 7: ZRANB1 binds APC
Equation: ZRANB1 + K63polyUb-APC -> ZRANB1:K63polyUb-APC
Location: cytosol
ZRANB1 (Trabid) binds and cleaves K63-linked ubiquitin chains. It is required for efficient TCF-mediated transcription in cells with high Wnt pathway activity, including colorectal cancer cell lines. ZRANB1 can deubiquitinate the APC tumor suppressor protein, a negative regulator of Wnt-mediated transcription (Tran et al. 2008).
Where:
  ZRANB1:K63polyUb-APC = complex of ZRANB1, K63polyUb-APC
PMID: 18281465

Step 8: Expression of AMER1 gene
Equation: AMER1 gene [nucleoplasm] -> AMER1 [cytosol]
AMER1 was identified as a gene mutated in a subset of Wilms tumors (Rivera et al, 2007) and the protein has been shown to be a component of the beta-catenin destruction complex (Major et al, 2007).
PMID: 17510365, 17204608
Next: step 10

Step 9: Expression of AXIN1 gene
Equation: AXIN1 gene [nucleoplasm] -> AXIN1 [cytosol]
AXIN1 was first identified as the product of the mouse gene fused and has since been shown to have a key role in the degradation of beta-catenin by the destruction complex (Zeng et al, 1997; reviewed in Saito-Diaz et al, 2013). Deletion, missense and nonsense mutations that lead to activated WNT signaling have been identified in the AXIN1 gene in human cancers, making AXIN1 a tumor suppressor gene (reviewed in Salahshor and Woodgett, 2005).
PMID: 23256519, 15735151, 9230313
Next: step 10

Step 10: Assembly of the destruction complex
Equation: GSK3B + PP2A + AXIN1 + K63polyUb-APC + AMER1 + CSNK1A1 -> AXIN:GSK3:CK1alpha:ub-APC:PP2A:AMER1 complex
Location: cytosol
The exact composition of the destruction complex is not known. A number of components appear to form a core complex, while others may associate with the complex transiently when a Wnt signal is present (reviewed in Kimelman and Xu, 2006). The core components include Axin, glycogen synthase kinase 3 (GSK-3), Casein kinase 1 (CKI) alpha, beta-catenin, Protein phosphatase 2A (PP2A) and Adenomatous Polyposis Coli (APC). CK1 epsilon, Diversin and PP1 may also be components of the complex.
Where:
  AXIN:GSK3:CK1alpha:ub-APC:PP2A:AMER1 complex = complex of GSK3B, PP2A, AXIN1, K63polyUb-APC, AMER1, CSNK1A1
PMID: 17143292, 10092233, 17510365, 12554650
Next: step 11

Step 11: AXIN is phosphorylated in the destruction complex
Equation: AXIN:GSK3:CK1alpha:ub-APC:PP2A:AMER1 complex + 3 ATP -> 3 ADP + p-AXIN:GSK3:CK1alpha:ub-APC:PP2A:AMER1 complex
Location: cytosol
Catalysed by: AXIN:GSK3:CK1alpha:ub-APC:PP2A:AMER1 complex, protein serine/threonine kinase activity (EC 2.7.11.-)
In the absence of WNT signal, AXIN is a phosphoprotein; candidate kinases include both GSK3beta and CK1 (Ikeda et al, 1998; Willert et al, 1999; Jho et al, 1999; Yamamoto et al, 1999; Luo et al, 2007). Phosphorylation of AXIN is thought to increase its binding affinity for beta-catenin and GSK3beta, stabilizing the destruction complex and promoting efficient degradation of beta-catenin (Willert et al, 1999; Jho et al, 1999; Luo et al, 2007). A more recent model suggests that AXIN phosphorylation may disrupt an intramolecular interaction between its DIX domain and the beta-catenin binding region, which would otherwise keep AXIN in a 'closed' inactive state (Kim et al, 2013). Activation of the WNT pathway upon ligand binding favours dephosphorylation of AXIN by inactivating the kinases and allowing the steady state dephosphorylation by candidate phosphatases PP2A and PP1 to predominate (Willert et al, 1999; Luo et al, 2007; reviewed in Saito-Diaz et al, 2013).
PMID: 9482734, 10196136, 10581160, 17318175, 23579495, 22101459, 23256519, 10421629
Next: step 12

Step 12: Association of beta-catenin with the destruction complex
Equation: CTNNB1 + p-AXIN:GSK3:CK1alpha:ub-APC:PP2A:AMER1 complex -> CTNNB1:destruction complex
Location: cytosol
Beta-catenin associates with the destruction complex through an interaction with Axin and or APC. This association may also involve interactions with the 15 aa repeats in APC (Spink et al., 2001) or the third APC 20aa repeat and its N-terminal flanking residues (Ha et al., 2004, Xing et al., 2004; Liu et al., 2006).
Where:
  CTNNB1:destruction complex = complex of CTNNB1, p-AXIN:GSK3:CK1alpha:ub-APC:PP2A:AMER1 complex
PMID: 15327769, 15327768, 11707392, 16753179
Leads on, in another pathway, to: Phosphorylation of beta-catenin at Ser45 by CK1 alpha (in Beta-catenin phosphorylation cascade)

Participating genes (sub-pathways included) (72): ADRM1, AMER1, APC, AXIN1, AXIN2, BTRC, CSNK1A1, CTBP1, CTBP2, CTNNB1, CUL1, FRAT1, FRAT2, GSK3B, HDAC1, LEF1, MYC, PPP2CA, PPP2CB, PPP2R1A, PPP2R1B, PPP2R5A, PPP2R5B, PPP2R5C, PPP2R5D, PPP2R5E, PSMA1, PSMA2, PSMA3, PSMA4, PSMA5, PSMA6, PSMA7, PSMB1, PSMB2, PSMB3, PSMB4, PSMB5, PSMB6, PSMB7, PSMC1, PSMC2, PSMC3, PSMC4, PSMC5, PSMC6, PSMD1, PSMD11, PSMD12, PSMD13, PSMD14, PSMD2, PSMD3, PSMD6, PSMD7, PSMD8, RBX1, RPS27A, SEM1, SKP1, TCF7, TCF7L1, TCF7L2, TLE1, TLE2, TLE3, TLE4, TLE5, UBA52, UBB, UBC, ZRANB1